Organism: Homo sapiens
Category: Metabolite Pathway / Drug Action

Proteins:
Protein kinase C alpha type (PRKCA, P17252); Histamine H1 receptor (HRH1, P35367); Nitric oxide synthase, endothelial (NOS3, P29474); Voltage-dependent P/Q-type calcium channel subunit alpha-1A (CACNA1A, O00555); Voltage-dependent L-type calcium channel subunit beta-1 (CACNB1, Q02641); Voltage-dependent calcium channel subunit alpha-2/delta-2 (CACNA2D2, Q9NY47); Inositol 1,4,5-trisphosphate receptor type 1 (ITPR1, Q14643); Myosin light chain 3 (MYL3, P08590); Calmodulin-1 (CALM1, P0DP23); Myosin light chain kinase, smooth muscle (MYLK, Q15746); Phospholipase; Calmodulin

Genes in the diagram:
GNAQ, PLCB1, PPP1CB

Compounds and other labels in the diagram:
Activation; Calcium; Citrulline; diacylglycerol; FAD; Flavin Mononucleotide; Histamine; Hydrogen Ion; Inhibition; Inositol 1,4,5-trisphosphate; L-Arginine; Magnesium; Manganese; NADP; NADPH; Nitric oxide; Oxygen; Phosphatidylinositol 4,5-bisphosphate; Protein; Rupatadine; Tetrahydrobiopterin; Water

Summary:
Rupatadine is a selective histamine H1 receptor antagonist and platelet activating factor (PAF) antagonist used to treat allergic rhinitis. H1-antihistamines interfere with the agonist action of histamine at the H1 receptor and are administered to attenuate inflammatory process in order to treat conditions such as allergic rhinitis, allergic conjunctivitis, and urticaria. H1-antihistamines act on H1 receptors in T-cells to inhibit the immune response, in blood vessels to constrict dilated blood vessels, and in smooth muscles of lungs and intestines to relax those muscles. Allergies causes blood vessel dilation which causes swelling (edema) and fluid leakage. Rupatadine inhibits the H1 histamine receptor on blood vessel endothelial cells. This normally activates the Gq signalling cascade which activates phospholipase C which catalyzes the production of Inositol 1,4,5-trisphosphate (IP3) and Diacylglycerol (DAG). Because of the inhibition, IP3 doesn't activate the release of calcium from the sarcoplasmic reticulum, and DAG doesn't activate the release of calcium into the cytosol of the endothelial cell. This causes a low concentration of calcium in the cytosol, and it, therefore, cannot bind to calmodulin. Calcium bound calmodulin is required for the activation of the calmodulin-binding domain of nitric oxide synthase. The inhibition of nitric oxide synthesis prevents the activation of myosin light chain phosphatase. This causes an accumulation of myosin light chain-phosphate which causes the muscle to contract and the blood vessel to constrict, decreasing the swelling and fluid leakage from the blood vessels caused by allergens.

References:
PMID 22035879, PMID 7913608, PMID 2174351, PMID 26499181, PMID 11752352, PMID 6701456, PMID 6387510, PMID 1678430, PMID 4074605, PMID 29126136, PMID 6385987, PMID 7925473, PMID 12508121, PMID 3417683, PMID 3357795, PMID 2789520, PMID 11118617

Pathway: Rupatadine H1-Antihistamine Blood Vessel Constriction Action Pathway (SMP0175025, PW176712)